acyclic sesquiterpene synthase
KEGG ortholog K15793
EC: 4.2.3.49, 4.2.3.47, 3.1.7.6

Reactions catalysed
* trans,trans-Farnesyl diphosphate <=> beta-Farnesene + Diphosphate (R08695)
* trans,trans-Farnesyl diphosphate + H2O <=> (2E,6E)-Farnesol + Diphosphate (R08697)
* trans,trans-Farnesyl diphosphate + H2O <=> (3R,6E)-Nerolidol + Diphosphate (R09618)

Pathways
* Terpenoid backbone biosynthesis (map00900)
* Sesquiterpenoid and triterpenoid biosynthesis (map00909)
* Biosynthesis of secondary metabolites (map01110)

Functional classification
* Enzymes > 3. Hydrolases > 3.1  Acting on ester bonds > 3.1.7  Diphosphoric-monoester hydrolases > 3.1.7.6  farnesyl diphosphatase
* Enzymes > 4. Lyases > 4.2  Carbon-oxygen lyases > 4.2.3  Acting on phosphates > 4.2.3.47  beta-farnesene synthase
* Enzymes > 4. Lyases > 4.2  Carbon-oxygen lyases > 4.2.3  Acting on phosphates > 4.2.3.49  (3R,6E)-nerolidol synthase

References
* Schnee C et al. The maize gene terpene synthase 1 encodes a sesquiterpene synthase catalyzing the formation of (E)-beta-farnesene, (E)-nerolidol, and (E,E)-farnesol after herbivore damage. Plant Physiol 130:2049-60 (2002) doi:10.1104/pp.008326
